Curated chemical-gene interactions, Comparative Toxicogenomics Database
Organism: Macaca mulatta

Interactions in context:
- the compound inhibits the reaction [cyclohexyl methylphosphonofluoridate results in decreased activity of ACHE protein] (PMID 18555982, 20096273)
- the compound inhibits the reaction [Sarin results in decreased activity of ACHE protein] (PMID 20096273)
- the compound inhibits the reaction [S-(N,N-diethylaminoethyl) isobutyl methylphosphothiolate results in decreased activity of ACHE protein] (PMID 18555982, 20096273)
- the compound inhibits the reaction [Soman results in decreased activity of ACHE protein] (PMID 18555982)
- the compound inhibits the reaction [tabun results in decreased activity of ACHE protein] (PMID 20096273)
- the compound inhibits the reaction [VX-agent results in decreased activity of ACHE protein] (PMID 20096273)

Compound: HLo 7 (MeSH C058577)
